fructose transport system substrate-binding protein
KEGG ortholog K10552
Symbol: frcB

Pathways:
ABC transporters (map02010)

Functional classification:
KEGG Orthology (KO) > Brite Hierarchies > Protein families: signaling and cellular processes > Transporters
Transporters > ABC transporters, prokaryotic type > Saccharide, polyol, and lipid transporters > Fructose transporter

Cross-references:
COG: COG1879
TC: 3.A.1.2.7

References:
Schneider E. ABC transporters catalyzing carbohydrate uptake. Res Microbiol 152:303-10 (2001) doi:10.1016/S0923-2508(01)01201-3
Lambert A et al. Fructose uptake in Sinorhizobium meliloti is mediated by a high-affinity ATP-binding cassette transport system. J Bacteriol 183:4709-17 (2001) doi:10.1128/JB.183.16.4709-4717.2001
